Impacts of MicroRNAs Induced by the Gut Microbiome on Regulating the Development of Colorectal Cancer
Impacts of MicroRNAs Induced by the Gut Microbiome on Regulating the Development of Colorectal Cancer. Juan Xing, et al. Front Cell Infect Microbiol. 2022;12:804689. PMC9047021, F3

E. coli promotes cell proliferation and inflammation by modulating miR-20a-5p, miR-30c, and miR-130a. In pks+ E. coli–infected CRC cells, c-MYC is activated, and it subsequently results in the upregulation of miR-20a-5p. Upregulation of miR-20a-5p can cause the translational silencing of target SENP1. SENP1 is a key enzyme that blocks the modification of the SUMO1-conjugated p53 patterns. Moreover, the SUMOylation of p53 is identified as the key regulator of cellular senescence. The senescence of intestinal epithelial cells in pks+ E. coli–infected CRC cells consequently induces the secretion of growth factors, which play a crucial role in stimulating tumor growth. In addition, expressions of miR-30c and miR-130a were also upregulated significantly in AIEC-infected epithelial cells via activating the NF-κB pathway. Overexpression of miR-30c and miR-130a subsequently downregulates the expression of ATG5 and ATG16L1, respectively. ATG5 and ATG16L1 are members of autophagy signaling elements, and their downregulation will result in defective autophagy. Moreover, dysregulated autophagy is associated with numerous human pathologies, such as colorectal carcinogenesis.

Possible Homo sapiens genes, matched automatically to the figure's text: SENP1, ATG16L1, ATG5
